# HIF1A
Organism: Homo sapiens

Complexes listed under this subunit:
1. ARNTL-HIF1A complex: BMAL1, HIF1A [CORUM; PMID 9576906]
2. HIF1A, HIF1AN [PDB; PDB:1h2k, PDB:1h2m, PDB:1h2l, PDB:5jwp, PDB:2ilm]
3. HIF1A-OS9-EGLN1 complex: OS9, HIF1A, EGLN1 [CORUM, Compleat; PMID 15721254]
4. HIF1A-OS9-EGLN3 complex: OS9, HIF1A, EGLN3 [CORUM, Compleat; PMID 15721254]
5. HIF1A x2, EGLN1 x2 [PDB; PDB:5l9b, PDB:3hqr, PDB:3hqu, PDB:6yw3, PDB:5las, PDB:5l9v, PDB:5la9]
6. HIF-1 complex: ARNT x2, HIF1A x2 [CORUM, Compleat, ComplexPortal, PDB, SIGNOR, SPIKE; PMID 8663540, 23033253, 14755292, 27721191, 30429208; PDB:9ofu, PDB:4h6j]